Organism: Bos taurus
Type: enzyme
EC: 3.2.1.18
General function: Involved in exo-alpha-sialidase activity
Specific function: Plays a role in modulating the ganglioside content of the lipid bilayer at the level of membrane-bound sialyl glycoconjugates.

Associated metabolites
N-Acetylneuraminic acid

Pathways
Sphingolipid Metabolism (SMP0087244)

Protein: Sialidase-3 (gene NEU3, UniProt O97859, BMDBP00951)